MNXR121597: reaction in the MetaNetX namespace

Reaction: UDP-yelose + H(+) + ADP + phosphate = UDP-4-amino-alpha-D-fucose + 2-oxoglutarate + ATP
Mass and charge balanced.
Compounds:
- UDP-yelose (MNXM1100823; chebi:232297), C20H26N3O19P2, charge -3, SMILES C[C@H]1O[C@H](OP(=O)([O-])OP(=O)([O-])OC[C@H]2O[C@@H](N3C=CC(=O)NC3=O)[C@H](O)[C@@H]2O)[C@H](O)[C@@H](O)[C@H]1NC(=O)CCC(=O)C(=O)[O-]
- H(+) (MNXM1; mnx:PROTON), H, charge 1, SMILES [H+]
- ADP (MNXM40333; chebi:456216), C10H12N5O10P2, charge -3, SMILES NC1=NC=NC2=C1N=CN2[C@@H]1O[C@H](COP(=O)([O-])OP(=O)([O-])[O-])[C@@H](O)[C@H]1O
- phosphate (MNXM9; chebi:43474), HO4P, charge -2, SMILES [H]OP(=O)([O-])[O-]
- UDP-4-amino-alpha-D-fucose (MNXM1100905; chebi:232296), C15H24N3O15P2, charge -1, SMILES C[C@H]1O[C@H](OP(=O)([O-])OP(=O)([O-])OC[C@H]2O[C@@H](N3C=CC(=O)NC3=O)[C@H](O)[C@@H]2O)[C@H](O)[C@@H](O)[C@H]1[NH3+]
- 2-oxoglutarate (MNXM1368744; chebi:16810), C5H4O5, charge -2, SMILES O=C([O-])CCC(=O)C(=O)[O-]
- ATP (MNXM3; chebi:30616), C10H12N5O13P3, charge -4, SMILES NC1=NC=NC2=C1N=CN2[C@@H]1O[C@H](COP(=O)([O-])OP(=O)([O-])OP(=O)([O-])[O-])[C@@H](O)[C@H]1O
EC numbers: 6.3.2.M1

The same reaction in each source database:
- MetaCyc RXN-18326: ATP + UDP-4-amino-D-fucose + 2-oxoglutarate => UDP-yelose + ADP + phosphate + H+
- Rhea 82775: UDP-4-amino-alpha-D-fucose + 2-oxoglutarate + ATP = UDP-yelose + ADP + phosphate + H(+)
- ModelSEED rxn46053: ATP + 2-Oxoglutarate + UDP-4-amino-D-fucose = ADP + Phosphate + H+ + UDP-yelose
